Pathway figure: Sphingolipid biosynthetic pathway in plants
Paper: Sphingolipids: towards an integrated view of metabolism during the plant stress response. Eloïse Huby, et al. New Phytol. 2020 Jan;225(2):659-670. PMC6973233, F1
Text mining of the figure suggests these Homo sapiens genes: AGXT, ATP5F1A, SPHK1, DPP6, GC, PCSK7, GIPC1

Caption: Schematic representation of the sphingolipid biosynthetic pathway in plants. 3‐KSR, 3‐ketosphinganine reductase; ACD5, accelerated cell death 5; ACER, alkaline ceramidase; Cer, ceramide; ceramide‐P, ceramide‐phosphate; CoA, coenzyme A; DAG, diacylglycerol; DPL1, dihydrosphingosine phosphate lyase; ERH1, enhancing RPW8‐mediated HR‐like cell death; FA, fatty acid; FAH, fatty acid hydroxylase; GC, glucosylceramide; GINT1, glucosamine inositol phosphorylceramide transferase 1; GIPC, glycosyl inositol phosphoceramide; GMT1, GIPC mannosyl‐transferase 1; GONST1, Golgi localized nucleotide sugar transporter 1; IPC, inositol phosphorylceramide; IPUT, inositol phosphorylceramide glucuronosyltransferase 1; LCB1,2, subunit of serine palmitoyltransferase 1 and 2; LCB, long‐chain base; LCB‐P, long‐chain base phosphate; LOH, LAG1 homolog; NCER, neutral ceramidase; ORM, orosomucoid‐like protein; PI, phosphoinositol; SBH, sphingoid base hydroxylase; SL, sphingolipid; SLD, sphingolipid Δ8 long‐chain base desaturase; SPHK, sphingosine kinase; ssSPT, small subunit of serine palmitoyl transferase; SPT, serine palmitoyl transferase.
